A KEGG ortholog group

Pathways
- Complement and coagulation cascades (map04610)

Functional classification
- KEGG Orthology (KO) > Brite Hierarchies > Protein families: metabolism > Peptidases and inhibitors
- KEGG Orthology (KO) > Brite Hierarchies > Protein families: genetic information processing > Membrane trafficking
- KEGG Orthology (KO) > Brite Hierarchies > Protein families: signaling and cellular processes > Exosome
- Peptidases and inhibitors > Peptidase inhibitors > Family I39: alpha2M family
- Membrane trafficking > Autophagy > Chaperone mediated autophagy (CMA) > Selective cargos
- Exosome > Exosomal proteins > Exosomal proteins of colorectal cancer cells

The ortholog described above: alpha-2-macroglobulin
KEGG ortholog K03910
Symbol: A2M

Genes in model organisms
- Homo sapiens (human): A2M
- Mus musculus (house mouse): A2m
- Rattus norvegicus (rat): A2m
- Danio rerio (zebrafish): a2m2a, a2m2f, a2m2h, a2m2d, a2m2e, a2m3b, a2m3g, a2m3a, a2m1, a2m3d, a2m3h, a2m3f

Cross-references
- GO: 0004867

References
- Anderson RB et al. Alpha 2-macroglobulin binds CpG oligodeoxynucleotides and enhances their immunostimulatory properties by a receptor-dependent mechanism. J Leukoc Biol 83:381-92 (2008) doi:10.1189/jlb.0407236
